Pathway figure: Uronate isomerase (URI) catalyzes the first step in the pathway for the metabolism of D-glucuronate and D-galacturonate
Paper: The Mechanism of the Reaction Catalyzed by Uronate Isomerase Illustrates How an Isomerase May Have Evolved from a Hydrolase within the Amidohydrolase Superfamily. Tinh T. Nguyen, et al. Biochemistry. ;48(37):8879-8890. PMC2773443, S1

Caption: Uronate isomerase (URI) catalyzes the first step in the pathway for the metabolism of D-glucuronate and D-galacturonate. In this transformation, D-glucuronate and D-galacturonate are initially isomerized into their corresponding keto products, D-fructuronate and D-tagaturonate, respectively (). D-Fructuronate and D-tagaturonate are then reduced to D-mannonate and D-altronate, respectively, by mannonate and altronate dehydrogenase in the presence of NADH (). The pathways converge through a dehydration reaction where mannonate dehydrase and altronate dehydrase convert mannonate and altronate to 2-keto-3-deoxy-D-gluconic acid (KDG). This product is then phosphorylated by the enzyme ketodeoxygluconic acid kinase with ATP to form 2-keto-3-deoxy-6-phosphogluconic acid (KDG-6-P). In the final step of this pathway, 2-keto-3-deoxy-6-phosphogluconic acid is cleaved by an aldolase to yield pyruvate and D-glyceraldehyde-3-phosphate, which enter the citric acid cycle and glycolysis. The entire pathway is summarized in (,).
